MNXR163930: bacteriochlorophyllide c C-7(1)-hydroxylase

Reaction: 2 5'-deoxyadenosine + (31R)-8-ethyl-71-12-methylbacteriochlorophyllide c + 2 L-methionine = 2 S-adenosyl-L-methionine + (31R)-8-ethyl-12-methylbacteriochlorophyllide c + H2O
Not balanced or not checked.
Compounds:
- 5'-deoxyadenosine (MNXM1103313; chebi:17319), C10H13N5O3, charge 0, SMILES C[C@H]1O[C@@H](N2C=NC3=C2N=CN=C3N)[C@H](O)[C@@H]1O
- (31R)-8-ethyl-71-12-methylbacteriochlorophyllide c (MNXM163624; metacycM:CPD-18875), C34H34MgN4O5, charge -2, SMILES CCC1=C(CO)C2=CC3=C([C@@H](C)O)C(C)=C4C(C)=C5[C@@H](C)[C@H](CCC(=O)[O-])C6=N5~[Mg]5(N7C(=CC1=N2~5)C(C)=C1C(=O)[CH-]C6=C17)N34
- L-methionine (MNXM738804; chebi:57844), C5H11NO2S, charge 0, SMILES CSCC[C@H]([NH3+])C(=O)[O-]
- S-adenosyl-L-methionine (MNXM1363767; chebi:59789), C15H23N6O5S, charge 1, SMILES C[S+](CC[C@H]([NH3+])C(=O)[O-])C[C@H]1O[C@@H](N2C=NC3=C2N=CN=C3N)[C@H](O)[C@@H]1O
- (31R)-8-ethyl-12-methylbacteriochlorophyllide c (MNXM163622; metacycM:CPD-18858), C34H34MgN4O4, charge -2, SMILES CCC1=C(C)C2=CC3=C([C@@H](C)O)C(C)=C4C(C)=C5[C@@H](C)[C@H](CCC(=O)[O-])C6=N5~[Mg]5(N7C(=CC1=N2~5)C(C)=C1C(=O)[CH-]C6=C17)N34
- H2O (WATER; mnx:WATER), H2O, charge 0, SMILES [H]O[H]
EC numbers: 1.17.98.2 (bacteriochlorophyllide c C-7(1)-hydroxylase)

The same reaction in each source database:
- MetaCyc RXN-18419: 2 S-adenosyl-L-methionine + (31R)-8-ethyl-12-methylbacteriochlorophyllide c + H2O => (31R)-8-ethyl-12-methylbacteriochlorophyllide e + 2 5'-deoxyadenosine + 2 L-methionine + 2 H+
